Pathway figure: Nuclear envelope proteins and their potential roles in EDMD physiopathology
Paper: The Pathogenesis and Therapies of Striated Muscle Laminopathies. Astrid Brull, et al. Front Physiol. 2018;9:1533. PMC6218675, F1
Automatic matches of the figure's words to Homo sapiens gene names (unchecked): GRB2, SMAD2, SMAD3, RHOA, SMAD4, KIF5B, LBR, SRF
Automatic matches of the figure's words to Mus musculus gene names (unchecked): Grb2, Smad2, Smad3, Rhoa, ras, Smad4, Kif5b, baf, Lbr, Srf

Caption: Schematic model of the nuclear envelope proteins and their potential roles in EDMD physiopathology. Nuclear lamins form a meshwork underneath the INM connected with the cytoplasm. It interacts with TM proteins of the nuclear envelope, i.e., emerin, LBR, LAP2, SUN1/2, and MAN1, and with several transcription factors such as Rb. Through the LINC complex, A-type lamins interact with actin microfilaments, microtubules, and cytoplasmic intermediate filaments, connecting the nuclear lamina to the extracellular matrix. MAPK pathways are important transduction cascades initiated by extracellular mitogens, growth factors and cytokines at the cell surface and finalized to the nucleus to control gene expression, regulating cell proliferation and differentiation, survival and apoptosis. LMNA mutations causing EDMD have been related to the activation of ERK, JNK, and p38α cascades, leading to the posterior activation of CTGF/CCN2 via TGF-ß/Smad signaling pathway and cofilin-1, the latter leading to actin depolymerization. After serum or mechanical stimulation, RhoA promotes cytoplasmic actin polymerization, causing the release of MKL1 from cytoplasmic G-actin. MKL1 translocates into the nucleus and together with SRF induces gene expression. In addition, emerin facilitates polymerization of nuclear actin, reducing the nuclear export of MKL1 to the cytoplasm. In EDMD cells, emerin mislocalizes and is unable to modulate nuclear actin polymerization. G-actin binds to MKL1 and it is exported from the nucleus, impairing gene expression. YAP and TAZ are key transcription factors for cell proliferation. YAP/TAZ activation causes their nuclear accumulation, promoting cell proliferation, and inhibiting differentiation. Nuclear localization of YAP/TAZ is increased in patient myoblasts with LMNA mutations. Green arrows indicate reported pathways and red arrows indicate altered EDMD reported pathways. BAF, barrier-to-autointegration factor; ECM, Extracellular matrix; EDMD, Emery-Dreifuss muscular dystrophy; ERK, extracellular signal-regulated kinase; F-actin, actin filament; G-actin, globular actin; Grb2, growth factor receptor-bound protein 2; INM, inner nuclear membrane; Kif5B, kinesin family member 5B; LAP, lamin associated protein; LBR, lamin B receptor; MAPK, mitogen-activated protein kinase; MKL1, megakaryoblastic leukemia 1; NPC, nuclear pore complex; ONM, outer nuclear membrane; Raf, proto-oncogen serine/threonine-protein kinase; Rb, retinoblastoma protein; RhoA, ras homolog family member A; Sos, son of sevenless homolog 1; SRF, serum response factor; TGF-ß, transforming growth factor ß; YAP, yes-associated protein 1; TAZ, transcriptional coactivator with PDZ-binding motif.
